Pathway figure: Illustration of a proposed signaling pathway of innate and adaptive immune activation in the Nx model (A)
Paper: Innate And Adaptive Immunity are Progressively Activated in Parallel with Renal Injury in the 5/6 Renal Ablation Model. Camilla Fanelli, et al. Sci Rep. 2017;7:3192. PMC5466605, F9
Candidate Homo sapiens genes, from OCR of the figure and alias matching: CASP1, NLRP3, IL1R1, IL1B, TAB2, TAB1, CASP8, TLR2, JUN, NOD2, TNF, IRF7, IRAK1, MYD88, TRAF6, TLR5, IFNG, TLR7, IRF5, TLR9, CXCL10, TLR4, CD14, LBP, CD80, IRF3, CD86, CD40, CCL5, IL18

Caption: Illustration of a proposed signaling pathway of innate and adaptive immune activation in the Nx model (A). Illustrations of proposed maps of activation of TLRs, NF-κB and inflammasomes pathways at each point of the study are represented respectively in (B) Nx 15d, (C) Nx 60d and (D) Nx 120 days. The elements represented in black are overexpressed and those represented in bold are statistically upregulated.
